Organism: Rattus norvegicus
Source: CORUM
Purification: coimmunoprecipitation;  far western blotting
Reference: PMID 9880331

Subunits (2):
- Stx6 (syntaxin 6): Syntaxin-6
- Snap29 (synaptosome associated protein 29): Synaptosomal-associated protein 29

Complex: SNARE complex (Stx6, Snap29)
SNARE (N-ethylmaleimide-sensitive factor attachment protein receptor) complexes are responsible for membrane fusion in the secretory pathway.
Functions: vesicle fusion; synaptic vesicle transport; synaptic vesicle exocytosis; Golgi apparatus
